Organism: Mus musculus

Ligands in cell-cell communication lists:
1. Dsc1 (Desmocollin-1): listed by CellChatDB v2, ConnectomeDB2025, LIANA mouse consensus; DESMOSOME signalling; cell-cell contact; inferred from the human pair; PMID 27298358
2. Dsc2 (Desmocollin-2): listed by CellChatDB v2, ConnectomeDB2025, LIANA mouse consensus; DESMOSOME signalling; cell-cell contact; inferred from the human pair; PMID 27298358
3. Dsc3 (Desmocollin-3): listed by CellChatDB v2, ConnectomeDB2025, LIANA mouse consensus; DESMOSOME signalling; cell-cell contact; inferred from the human pair; PMID 27298358

Receptor: Dsg4
Protein name: Desmoglein-4